Relations of Homo sapiens CHST3 in Comparative Toxicogenomics Database, through Pathway Commons

CHST3 is affected by 2-methylcholine [PMID 21179406]; 2-palmitoylglycerol [PMID 37199045]; N(alpha)-methyl-L-tryptophan [PMID 31054353]; N-methyl-4-phenylpyridinium [PMID 24810058]; Selenium [PMID 19244175]; Vitamin E [PMID 19244175]; aflatoxin B1 [PMID 22100608]; aristolochic acid A [PMID 33212167]; atrazine [PMID 22378314, 25929836]; benzo[a]pyrene [PMID 22228805, 27901495, 32234424]; benzo[a]pyrene diol epoxide I [PMID 19150397]; calcitriol [PMID 16002434]; chromium atom [PMID 17547211]; cisplatin [PMID 27392435]; clothianidin [PMID 29044138]; cyclosporin A [PMID 20106945, 27989131]; dicrotophos [PMID 28302478]; doxorubicin [PMID 29803840]; ethyl methanesulfonate [PMID 23649840]; formaldehyde [PMID 23649840]; lead(0) [PMID 28903495]; leflunomide [PMID 28988120]; methyl methanesulfonate [PMID 23649840]; methylparaben [PMID 31745603]; paracetamol [PMID 29067470, 33387578].
CHST3 is affected by perfluorooctanoic acid [PMID 36326898]; phenol [PMID 17547211]; potassium chromate [PMID 22714537]; potassium dichromate [PMID 17547211]; quercetin [PMID 21632981]; sodium arsenite [PMID 34032870]; sunitinib [PMID 31533062]; temozolomide [PMID 31758290]; trichostatin A [PMID 24935251]; triclosan [PMID 30510588]; urethane [PMID 28818685]; valproic acid [PMID 25979313, 29154799].